MNXR190306: D-proline:acceptor oxidoreductase

Reaction: AH2 + 1-pyrroline-2-carboxylate = D-proline + A
Not balanced or not checked.
Compounds:
- AH2 (MNXM1102421; seedM:cpd11610)
- 1-pyrroline-2-carboxylate (MNXM957; chebi:39785), C5H7NO2, charge 0, SMILES O=C([O-])C1=[NH+]CCC1
- D-proline (MNXM162989; chebi:57726), C5H9NO2, charge 0, SMILES O=C([O-])[C@H]1CCC[NH2+]1
- A (MNXM35; chebi:13193), H4*, charge 0, SMILES [H][*]([H])([H])[H]
EC numbers: 1.5.99.13 (D-proline dehydrogenase)

The same reaction in each source database:
- ModelSEED rxn16338 (D-proline:acceptor oxidoreductase; R09496): D-Proline + A = 1-Pyrroline-2-carboxylate + AH2
